Reaction: H2O + Succinyl-Leu-Leu-Val-Tyr-methylcoumarine amide <-> Succinyl-Leu-Leu-Val-Tyr + 7-Amino-4-methylcoumarin (SABIO-RK)

Helicobacter pylori: Aminopeptidases (EC 3.4.11).
  - Succinyl-Leu-Leu-Val-Tyr-methylcoumarine amide + H2O => 7-Amino-4-methylcoumarin + Succinyl-Leu-Leu-Val-Tyr; rate law Michaelis-Menten; pH 4.5, 30 °C; Vmax 1.3e-05 ± 1.167e-06 M s^-1, concentration(unknown compound) 1.2e-08 M, Km(Succinyl-Leu-Leu-Val-Tyr-methylcoumarine amide) 0.00406 ± 0.00013 M, concentration(Succinyl-Leu-Leu-Val-Tyr-methylcoumarine amide) 0.001 to 0.02 M, kcat/Km(Succinyl-Leu-Leu-Val-Tyr-methylcoumarine amide) 20 M^-1 s^-1, kcat 0.07667 ± 0.003333 s^-1